Reaction: NADH (MNXM10) + 4-hydroxybenzoate (MNXM164) + 2 H(+) (MNXM1) = 4-hydroxybenzaldehyde (MNXM577) + NAD(+) (MNXM8) + H2O (WATER)
Mass and charge balanced.
Compounds:
- NADH (MNXM10; chebi:57945), C21H27N7O14P2, charge -2, SMILES NC(=O)C1=CN([C@@H]2O[C@H](COP(=O)([O-])OP(=O)([O-])OC[C@H]3O[C@@H](N4C=NC5=C4N=CN=C5N)[C@H](O)[C@@H]3O)[C@@H](O)[C@H]2O)C=CC1
- 4-hydroxybenzoate (MNXM164; chebi:17879), C7H5O3, charge -1, SMILES O=C([O-])C1=CC=C(O)C=C1
- H(+) (MNXM1; mnx:PROTON), H, charge 1, SMILES [H+]
- 4-hydroxybenzaldehyde (MNXM577; chebi:17597), C7H6O2, charge 0, SMILES O=CC1=CC=C(O)C=C1
- NAD(+) (MNXM8; chebi:57540), C21H26N7O14P2, charge -1, SMILES NC(=O)C1=CC=C[N+]([C@@H]2O[C@H](COP(=O)([O-])OP(=O)([O-])OC[C@H]3O[C@@H](N4C=NC5=C4N=CN=C5N)[C@H](O)[C@@H]3O)[C@@H](O)[C@H]2O)=C1
- H2O (WATER; mnx:WATER), H2O, charge 0, SMILES [H]O[H]

The same reaction in each source database:
- BiGG: 4-Hydroxybenzoate + 2 H+ + Nicotinamide adenine dinucleotide - reduced = H2O H2O + Nicotinamide adenine dinucleotide + 4-Hydroxybenzaldehyde
- KEGG: 4-Hydroxybenzaldehyde + NAD+ + H2O <=> 4-Hydroxybenzoate + NADH + H+
- MetaCyc: 4-hydroxybenzaldehyde + NAD+ + H2O => 4-hydroxybenzoate + NADH + 2 H+
- Rhea: 4-hydroxybenzaldehyde + NAD(+) + H2O = 4-hydroxybenzoate + NADH + 2 H(+)
- SABIO-RK: NAD+ + H2O + 4-Hydroxybenzaldehyde = NADH + H+ + 4-Hydroxybenzoate
- ModelSEED: H2O + NAD + p-Hydroxybenzaldehyde = NADH + 2 H+ + 4-Hydroxybenzoate
- VMH: Water + Nicotinamide adenine dinucleotide + 4-Hydroxybenzaldehyde (iJN746) => 2 h + Nicotinamide adenine dinucleotide - reduced + 4-hydroxybenzoate

Names: 4-hydroxybenzaldehyde dehydrogenase; 4-hydroxybenzaldehyde:NAD+ oxidoreductase; 3-hydroxybenzaldehyde:NAD+ oxidoreductase; R01293; hydroxybenzaldehyde dehydrogenase; p-hydroxybenzaldehyde dehydrogenase; vanillin:NAD oxidoreductase (4hbald); benzaldehyde dehydrogenase (NAD(+)); 4-hydroxybenzaldehyde dehydrogenase (NAD(+)); 4-hydroxybenzaldehyde dehydrogenase (NADP(+))
EC numbers: 1.2.1.28 (benzaldehyde dehydrogenase (NAD(+))); 1.2.1.64 (4-hydroxybenzaldehyde dehydrogenase (NAD(+))); 1.2.1.96 (4-hydroxybenzaldehyde dehydrogenase (NADP(+)))
Source identifiers: BiGG VNDH_2, KEGG R01293, MetaCyc HYDROXYBENZALDEHYDE-OXIDATION-NAD-RXN, Rhea 20305, SABIO-RK 1508, ModelSEED rxn00957, VMH VNDH-2
MetaNetX MNXR105209
